IL9R+IL2RG
Organism: Homo sapiens

Ligands in cell-cell communication lists:
- IL9 (Interleukin-9): listed by CellChatDB v2, CellPhoneDB v5, ICELLNET v2; IL2 signalling; secreted signaling; KEGG: hsa04060; Signaling by Interleukin; ligand-receptor; Cytokine: type 1; PMID 15546386